Curated chemical-gene interactions, Comparative Toxicogenomics Database (part 2 of 3)
Organism: Rattus norvegicus

- [Diethylnitrosamine co-treated with the compound] results in increased expression of CYP2C6 protein (PMID 9744545)
- [the compound co-treated with beta-Naphthoflavone] results in increased expression of CYP2C6 protein (PMID 30842367)
- Choline deficiency promotes the reaction [the compound results in increased expression of CYP2E1 protein] (PMID 18798224)
- [the compound co-treated with beta-Naphthoflavone] results in decreased expression of CYP2E1 protein (PMID 30842367)
- Dactinomycin inhibits the reaction [the compound results in increased expression of CYP3A2 mRNA] (PMID 11181506)
- [Dehydroepiandrosterone Sulfate co-treated with the compound] results in increased expression of CYP3A2 protein (PMID 25786523)
- [Diethylnitrosamine co-treated with the compound] results in increased expression of CYP3A2 protein (PMID 9744545)
- [the compound co-treated with beta-Naphthoflavone] results in increased expression of CYP3A2 protein (PMID 30842367)
- Dactinomycin inhibits the reaction [the compound results in increased expression of CYP3A23-3A1 mRNA] (PMID 11181506)
- [indole-3-carbinol co-treated with the compound] results in increased expression of CYP3A23-3A1 mRNA (PMID 24418717)
- INS protein affects the reaction [the compound results in increased expression of CYP3A23-3A1 mRNA] (PMID 10215695)
- NR1I2 gene mutant form promotes the reaction [the compound results in increased expression of CYP3A23-3A1 mRNA] (PMID 23770461)
- NR1I3 gene mutant form inhibits the reaction [the compound results in increased expression of CYP3A23-3A1 mRNA] (PMID 23770461, 29548889)
- Okadaic Acid inhibits the reaction [the compound results in increased expression of CYP3A23-3A1 mRNA] (PMID 23770461)
- Okadaic Acid inhibits the reaction [the compound results in increased expression of CYP3A23-3A1 protein] (PMID 23770461)
- [the compound co-treated with beta-Naphthoflavone] results in increased expression of CYP3A23-3A1 protein (PMID 30842367)
- [the compound co-treated with Dietary Fats] results in decreased expression of CYP3A23-3A1 mRNA (PMID 36657701)
- [Strychnine co-treated with the compound] results in increased expression of CYP3A23-3A1 mRNA (PMID 35358606)
- [Dehydroepiandrosterone Sulfate co-treated with the compound] results in increased expression of CYP4A1 protein (PMID 25786523)
- [Diethylnitrosamine co-treated with the compound] results in increased expression of DCAKD mRNA (PMID 25374375)
- [Diethylnitrosamine co-treated with the compound] results in increased methylation of DCAKD promoter (PMID 25374375)
- the compound inhibits the reaction [Dietary Fats results in increased expression of DDIT3 mRNA] (PMID 36657701)
- the compound inhibits the reaction [Dietary Fats results in increased expression of DGAT2 mRNA] (PMID 36657701)
- [Diethylnitrosamine co-treated with the compound] results in decreased methylation of DGKI promoter (PMID 25374375)
- [Diethylnitrosamine co-treated with the compound] results in increased expression of DGKI mRNA (PMID 25374375)
- [3,4,5,4'-tetramethoxystilbene co-treated with Diethylnitrosamine co-treated with the compound] affects the expression of DIABLO mRNA (PMID 27048571)
- [Diethylnitrosamine co-treated with the compound] results in decreased expression of DUSP1 mRNA (PMID 25374375)
- [Diethylnitrosamine co-treated with the compound] results in increased methylation of DUSP1 promoter (PMID 25374375)
- [Diethylnitrosamine co-treated with the compound] results in decreased expression of EBPL mRNA (PMID 25374375)
- [Diethylnitrosamine co-treated with the compound] results in increased methylation of EBPL promoter (PMID 25374375)
- [Diethylnitrosamine co-treated with the compound] results in decreased expression of ECHDC2 mRNA (PMID 25374375)
- [Diethylnitrosamine co-treated with the compound] results in increased methylation of ECHDC2 promoter (PMID 25374375)
- the compound inhibits the reaction [EGF protein binds to EGFR protein] (PMID 10828207)
- the compound promotes the reaction [EGF protein results in increased phosphorylation of MAPK1 protein] (PMID 27427493)
- the compound promotes the reaction [EGF protein results in increased phosphorylation of MAPK3 protein] (PMID 27427493)
- [Diethylnitrosamine co-treated with the compound] results in decreased expression of ELL mRNA (PMID 25374375)
- [Diethylnitrosamine co-treated with the compound] results in increased methylation of ELL promoter (PMID 25374375)
- [the compound co-treated with Diethylnitrosamine] results in increased expression of EPHX1 protein (PMID 20935162)
- [the compound co-treated with Vitamin K 2] results in increased activity of F10 protein (PMID 19952496)
- [the compound co-treated with Vitamin K 2] results in increased activity of F7 protein (PMID 19952496)
- [the compound co-treated with Diethylnitrosamine] results in decreased expression of FABP1 protein (PMID 20935162)
- [Diethylnitrosamine co-treated with the compound co-treated with Dietary Fats] results in increased expression of FAM134B protein (PMID 36657701)
- the compound promotes the reaction [Dietary Fats results in decreased expression of FASN mRNA] (PMID 36657701)
- [Diethylnitrosamine co-treated with the compound] results in increased expression of FMO1 mRNA (PMID 25374375)
- [Diethylnitrosamine co-treated with the compound] results in increased methylation of FMO1 promoter (PMID 25374375)
- the compound promotes the reaction [Carbon Tetrachloride results in increased expression of FOS mRNA] (PMID 8825185)
- [Diethylnitrosamine co-treated with the compound] results in decreased activity of G6PD protein (PMID 16188247)
- Plant Extracts inhibits the reaction [[Diethylnitrosamine co-treated with the compound] results in decreased activity of G6PD protein] (PMID 16188247)
- [Diethylnitrosamine co-treated with the compound] results in decreased expression of GJA4 mRNA (PMID 25374375)
- [Diethylnitrosamine co-treated with the compound] results in decreased methylation of GJA4 promoter (PMID 25374375)
- [Diethylnitrosamine co-treated with the compound] results in decreased expression of GJB1 protein (PMID 1973356)
- [Ethylnitrosourea co-treated with the compound] results in decreased expression of GJB1 protein (PMID 1973356)
- myrtenal inhibits the reaction [[the compound co-treated with Diethylnitrosamine] results in increased activity of GLB1 protein] (PMID 22436021)
- [the compound co-treated with Diethylnitrosamine] results in increased activity of GLB1 protein (PMID 22436021)
- [Diethylnitrosamine co-treated with the compound] results in decreased expression of GNAT3 mRNA (PMID 25374375)
- [Diethylnitrosamine co-treated with the compound] results in increased methylation of GNAT3 promoter (PMID 25374375)
- the compound inhibits the reaction [cypermethrin results in increased secretion of GOT1 protein] (PMID 11428908)
- [Diethylnitrosamine co-treated with the compound] results in decreased expression of GPHN mRNA (PMID 25374375)
- [Diethylnitrosamine co-treated with the compound] results in increased methylation of GPHN promoter (PMID 25374375)
- [Diethylnitrosamine co-treated with the compound] results in increased activity of GPT protein (PMID 28414157)
- myrrh resin analog inhibits the reaction [[Diethylnitrosamine co-treated with the compound] results in increased activity of GPT protein] (PMID 28414157)
- [the compound co-treated with Diethylnitrosamine] results in increased expression of GPT protein (PMID 35113675)
- the compound inhibits the reaction [cypermethrin results in increased secretion of GPT protein] (PMID 11428908)
- piperlongumine inhibits the reaction [[the compound co-treated with Diethylnitrosamine] results in increased expression of GPT protein] (PMID 35113675)
- Plant Extracts inhibits the reaction [[Diethylnitrosamine co-treated with the compound] results in increased activity of GPT protein] (PMID 28414157)
- 3,4,5,4'-tetramethoxystilbene inhibits the reaction [[Diethylnitrosamine co-treated with the compound] results in decreased expression of GPX1 mRNA] (PMID 27048571)
- [Diethylnitrosamine co-treated with the compound] results in decreased expression of GPX1 mRNA (PMID 27048571)
- [Diethylnitrosamine co-treated with the compound] results in decreased expression of GPX1 protein (PMID 20935162)
- the compound inhibits the reaction [Dietary Fats results in increased expression of GPX1 mRNA] (PMID 36657701)
- [indole-3-carbinol co-treated with the compound] results in increased expression of GPX2 mRNA (PMID 24418717)
- [the compound co-treated with Orphenadrine] affects the expression of GPX2 mRNA (PMID 23665940)
- Piperonyl Butoxide affects the reaction [the compound affects the expression of GPX2 mRNA] (PMID 24025784)
- [Diethylnitrosamine co-treated with the compound] results in decreased methylation of GPX7 promoter (PMID 25374375)
- [Diethylnitrosamine co-treated with the compound] results in increased expression of GPX7 mRNA (PMID 25374375)
- [Diethylnitrosamine co-treated with the compound] results in increased expression of GRIA3 mRNA (PMID 25374375)
- [Diethylnitrosamine co-treated with the compound] results in increased methylation of GRIA3 promoter (PMID 25374375)
- [3,4,5,4'-tetramethoxystilbene co-treated with Diethylnitrosamine co-treated with the compound] affects the expression of GSR mRNA (PMID 27048571)
- [Diethylnitrosamine co-treated with the compound] results in decreased activity of GSR protein (PMID 16188247, 27048571)
- [the compound co-treated with Hexachlorocyclohexane] results in increased activity of GSR protein (PMID 10817630)
- Plant Extracts inhibits the reaction [[Diethylnitrosamine co-treated with the compound] results in decreased activity of GSR protein] (PMID 16188247)
- [the compound co-treated with Diethylnitrosamine] results in increased expression of GSTA2 protein (PMID 20935162)
- pirinixic acid promotes the reaction [the compound results in increased expression of GSTA2 mRNA] (PMID 19631232)
- [the compound co-treated with Diethylnitrosamine] results in increased expression of GSTA4 protein (PMID 20935162)
- the compound promotes the reaction [GSTA5 protein affects the metabolism of aflatoxin B1-2,3-oxide] (PMID 8198522)
- the compound results in increased expression of and results in increased activity of GSTA5 protein (PMID 8198522)
- [the compound co-treated with Diethylnitrosamine] results in increased expression of GSTM1 protein (PMID 20935162)
- [indole-3-carbinol co-treated with the compound] results in increased expression of GSTM3 mRNA (PMID 24418717)
- [the compound co-treated with Orphenadrine] affects the expression of GSTM3 mRNA (PMID 23665940)
- Piperonyl Butoxide affects the reaction [the compound affects the expression of GSTM3 mRNA] (PMID 24025784)
- [Diethylnitrosamine co-treated with the compound co-treated with Dietary Fats] results in increased expression of GSTP1 protein (PMID 36657701)
- [the compound co-treated with Diethylnitrosamine] results in increased expression of GSTP1 protein (PMID 20935162)
- myrtenal inhibits the reaction [[the compound co-treated with Diethylnitrosamine] results in increased activity of GUSB protein] (PMID 22436021)
- [the compound co-treated with Diethylnitrosamine] results in increased activity of GUSB protein (PMID 22436021)
- [Diethylnitrosamine co-treated with the compound] results in decreased expression of GYG1 mRNA (PMID 25374375)
- [Diethylnitrosamine co-treated with the compound] results in increased methylation of GYG1 promoter (PMID 25374375)
- [Diethylnitrosamine co-treated with the compound] results in decreased expression of HAAO mRNA (PMID 25374375)
- [Diethylnitrosamine co-treated with the compound] results in increased methylation of HAAO promoter (PMID 25374375)
- the compound inhibits the reaction [Dietary Fats results in increased expression of HMGCS1 mRNA] (PMID 36657701)
- [Diethylnitrosamine co-treated with the compound] results in decreased expression of HMOX1 mRNA (PMID 28414157)
- myrrh resin analog inhibits the reaction [[Diethylnitrosamine co-treated with the compound] results in decreased expression of HMOX1 mRNA] (PMID 28414157)
- the compound promotes the reaction [Selenium deficiency results in increased expression of and results in increased activity of HMOX1 protein] (PMID 12751798)
- the compound promotes the reaction [Selenium deficiency results in increased expression of HMOX1 mRNA] (PMID 12751798)
- Plant Extracts inhibits the reaction [[Diethylnitrosamine co-treated with the compound] results in decreased expression of HMOX1 mRNA] (PMID 28414157)
- [Diethylnitrosamine co-treated with the compound] results in increased expression of HNF4 protein (PMID 20935162)
- [Diethylnitrosamine co-treated with the compound] results in increased expression of HNRNPA3 mRNA (PMID 25374375)
- [Diethylnitrosamine co-treated with the compound] results in increased methylation of HNRNPA3 promoter (PMID 25374375)
- the compound inhibits the reaction [Dietary Fats results in increased expression of HSPA5 mRNA] (PMID 36657701)
- [Diethylnitrosamine co-treated with the compound] results in increased expression of IGFBP3 mRNA (PMID 25374375)
- [Diethylnitrosamine co-treated with the compound] results in increased methylation of IGFBP3 promoter (PMID 25374375)
- [the compound co-treated with Diethylnitrosamine] results in increased expression of IL1B protein (PMID 35113675)
- piperlongumine inhibits the reaction [[the compound co-treated with Diethylnitrosamine] results in increased expression of IL1B protein] (PMID 35113675)
- [Diethylnitrosamine co-treated with the compound] results in increased expression of IL6 protein (PMID 28414157)
- myrrh resin analog inhibits the reaction [[Diethylnitrosamine co-treated with the compound] results in increased expression of IL6 protein] (PMID 28414157)
- Plant Extracts inhibits the reaction [[Diethylnitrosamine co-treated with the compound] results in increased expression of IL6 protein] (PMID 28414157)
- [Diethylnitrosamine co-treated with the compound] results in increased expression of ILKAP mRNA (PMID 25374375)
- [Diethylnitrosamine co-treated with the compound] results in increased methylation of ILKAP promoter (PMID 25374375)
- [Diethylnitrosamine co-treated with the compound] results in decreased methylation of ITGA8 promoter (PMID 25374375)
- [Diethylnitrosamine co-treated with the compound] results in increased expression of ITGA8 mRNA (PMID 25374375)
- [Diethylnitrosamine co-treated with the compound] results in increased expression of ITGB1 mRNA (PMID 25374375)
- [Diethylnitrosamine co-treated with the compound] results in increased methylation of ITGB1 promoter (PMID 25374375)
- [indole-3-carbinol co-treated with the compound] results in increased expression of JUN mRNA (PMID 24418717)
- the compound promotes the reaction [Carbon Tetrachloride results in increased expression of JUN mRNA] (PMID 8825185)
- [Diethylnitrosamine co-treated with the compound] results in increased expression of KCTD6 mRNA (PMID 25374375)
- [Diethylnitrosamine co-treated with the compound] results in increased methylation of KCTD6 promoter (PMID 25374375)
- [Diethylnitrosamine co-treated with the compound] results in increased expression of KRT13 protein (PMID 20935162)
- [Diethylnitrosamine co-treated with the compound] results in increased expression of KRT14 protein (PMID 20935162)
- [the compound co-treated with Diethylnitrosamine] results in increased expression of KRT17 protein (PMID 20935162)
- [Diethylnitrosamine co-treated with the compound] results in increased expression of KRT18 mRNA (PMID 19409407)
- [Diethylnitrosamine co-treated with the compound] results in increased expression of KRT18 protein (PMID 19409407)
- [the compound co-treated with Diethylnitrosamine] results in increased expression of KRT18 protein (PMID 20935162)
- [the compound co-treated with Diethylnitrosamine] results in increased expression of KRT19 protein (PMID 20935162)
- [the compound co-treated with Diethylnitrosamine] results in increased expression of KRT5 protein (PMID 20935162)
- [Diethylnitrosamine co-treated with the compound] results in increased expression of and results in increased phosphorylation of KRT8 protein (PMID 19409407)
- [Diethylnitrosamine co-treated with the compound] results in increased expression of KRT8 mRNA (PMID 19409407)
- [the compound co-treated with Diethylnitrosamine] results in increased expression of KRT8 protein (PMID 20935162)
- the compound promotes the reaction [Dietary Fats results in decreased expression of LAMP2 mRNA] (PMID 36657701)
- [Diethylnitrosamine co-treated with the compound] results in decreased expression of LARGE1 mRNA (PMID 25374375)
- [Diethylnitrosamine co-treated with the compound] results in decreased methylation of LARGE1 promoter (PMID 25374375)
- [Carbon Tetrachloride co-treated with the compound] results in increased expression of LEP mRNA (PMID 14758566)
- [Carbon Tetrachloride co-treated with the compound] results in increased expression of LEP protein (PMID 14758566)
- [Diethylnitrosamine co-treated with the compound] results in increased expression of LIN37 mRNA (PMID 25374375)
- [Diethylnitrosamine co-treated with the compound] results in increased methylation of LIN37 promoter (PMID 25374375)
- Dietary Fats inhibits the reaction [the compound results in increased expression of LPL mRNA] (PMID 36657701)
- [Diethylnitrosamine co-treated with the compound] results in increased expression of MAT2A mRNA (PMID 25374375)
- [Diethylnitrosamine co-treated with the compound] results in increased methylation of MAT2A promoter (PMID 25374375)
- [Diethylnitrosamine co-treated with the compound] results in decreased expression of MB21D2 mRNA (PMID 25374375)
- [Diethylnitrosamine co-treated with the compound] results in decreased methylation of MB21D2 promoter (PMID 25374375)
- [Diethylnitrosamine co-treated with the compound] results in increased expression of MFSD12 mRNA (PMID 25374375)
- [Diethylnitrosamine co-treated with the compound] results in increased methylation of MFSD12 promoter (PMID 25374375)
- [the compound co-treated with Diethylnitrosamine] results in increased expression of MGST1 protein (PMID 20935162)
- [Diethylnitrosamine co-treated with the compound] results in increased expression of MKI67 protein (PMID 17651763)
- [the compound co-treated with Diethylnitrosamine] results in increased expression of MUC2 protein (PMID 20935162)
- [Diethylnitrosamine co-treated with the compound] results in increased expression of MYC mRNA (PMID 7576107)
- [Diethylnitrosamine co-treated with the compound] results in increased expression of MYC protein (PMID 20935162)
- [Diethylnitrosamine co-treated with the compound] results in increased expression of MYOF mRNA (PMID 25374375)
- [Diethylnitrosamine co-treated with the compound] results in increased methylation of MYOF promoter (PMID 25374375)
- [Diethylnitrosamine co-treated with the compound] results in decreased expression of NFE2L2 mRNA (PMID 28414157)
- [Diethylnitrosamine co-treated with the compound] results in decreased expression of NFE2L2 protein (PMID 28414157)
- [Diethylnitrosamine co-treated with the compound] results in increased expression of NFE2L2 protein (PMID 20935162)
- myrrh resin analog inhibits the reaction [[Diethylnitrosamine co-treated with the compound] results in decreased expression of NFE2L2 mRNA] (PMID 28414157)
- myrrh resin analog inhibits the reaction [[Diethylnitrosamine co-treated with the compound] results in decreased expression of NFE2L2 protein] (PMID 28414157)
- Plant Extracts inhibits the reaction [[Diethylnitrosamine co-treated with the compound] results in decreased expression of NFE2L2 mRNA] (PMID 28414157)
- Plant Extracts inhibits the reaction [[Diethylnitrosamine co-treated with the compound] results in decreased expression of NFE2L2 protein] (PMID 28414157)
- [indole-3-carbinol co-treated with the compound] results in increased expression of NQO1 mRNA (PMID 24418717)
- 2-methyl-2H-pyrazole-3-carboxylic acid (2-methyl-4-o-tolylazophenyl)amide inhibits the reaction [the compound promotes the reaction [Benzo(a)pyrene results in increased expression of NR1I3 mRNA]] (PMID 25489928)
- AICA ribonucleotide inhibits the reaction [the compound results in increased localization of and results in increased activity of NR1I3 protein] (PMID 20686344)
- GW 7647 promotes the reaction [the compound results in increased expression of NR1I3 mRNA] (PMID 19631232)
- Metformin promotes the reaction [the compound results in increased activity of NR1I3 protein] (PMID 20686344)
- NR1I3 gene mutant form results in decreased susceptibility to the compound (PMID 29548889)
- the compound promotes the reaction [Benzo(a)pyrene results in increased expression of NR1I3 mRNA] (PMID 25489928)
- the compound promotes the reaction [pirinixic acid results in increased expression of NR1I3 mRNA] (PMID 18023279)
- the compound results in increased localization of and results in increased activity of NR1I3 protein (PMID 20686344)
- pirinixic acid promotes the reaction [the compound results in increased expression of NR1I3 mRNA] (PMID 19631232)
- [Diethylnitrosamine co-treated with the compound] results in increased expression of NTRK3 mRNA (PMID 25374375)
- [Diethylnitrosamine co-treated with the compound] results in increased methylation of NTRK3 promoter (PMID 25374375)
- myrtenal inhibits the reaction [[the compound co-treated with Diethylnitrosamine] results in decreased activity of OGDH protein] (PMID 22436021)
- [the compound co-treated with Diethylnitrosamine] results in decreased activity of OGDH protein (PMID 22436021)
- [the compound co-treated with Diethylnitrosamine] results in decreased expression of OTC protein (PMID 20935162)
- [Diethylnitrosamine co-treated with the compound] results in increased expression of PABPN1 mRNA (PMID 25374375)
- [Diethylnitrosamine co-treated with the compound] results in increased methylation of PABPN1 promoter (PMID 25374375)
- [Diethylnitrosamine co-treated with the compound] results in increased expression of PCNA protein (PMID 19409407, 20935162)
- the compound promotes the reaction [Diethylnitrosamine results in increased expression of PCNA protein] (PMID 10906429)
- [Diethylnitrosamine co-treated with the compound] results in increased expression of PDCL3 mRNA (PMID 25374375)
- [Diethylnitrosamine co-treated with the compound] results in increased methylation of PDCL3 promoter (PMID 25374375)
- [Diethylnitrosamine co-treated with the compound] results in decreased expression of PDK4 mRNA (PMID 25374375)
- [Diethylnitrosamine co-treated with the compound] results in increased methylation of PDK4 promoter (PMID 25374375)
- [Diethylnitrosamine co-treated with the compound] results in decreased methylation of PGAM1 promoter (PMID 25374375)
- [Diethylnitrosamine co-treated with the compound] results in increased expression of PGAM1 mRNA (PMID 25374375)
- [the compound co-treated with Diethylnitrosamine] results in increased expression of PHB1 protein (PMID 20935162)
- [the compound co-treated with Diethylnitrosamine] results in increased expression of PHB2 protein (PMID 20935162)
- [Diethylnitrosamine co-treated with the compound] results in decreased expression of PMVK mRNA (PMID 25374375)
- [Diethylnitrosamine co-treated with the compound] results in increased methylation of PMVK promoter (PMID 25374375)
- [the compound co-treated with Diethylnitrosamine] results in decreased expression of PON1 protein (PMID 20935162)
- [the compound co-treated with beta-Naphthoflavone] results in increased expression of POR protein (PMID 30842367)
- sanguinarine inhibits the reaction [the compound results in increased activity of POR protein] (PMID 19788401)
- [GW 7647 results in increased activity of PPARA protein] promotes the reaction [the compound results in increased degradation of Triiodothyronine] (PMID 19631232)
- the compound inhibits the reaction [Dietary Fats results in increased expression of PPARA mRNA] (PMID 36657701)
- [pirinixic acid results in increased activity of PPARA protein] promotes the reaction [the compound results in increased degradation of Triiodothyronine] (PMID 19631232)
- [the compound co-treated with Diethylnitrosamine] results in increased expression of PPP1R9A protein (PMID 20935162)
- [Diethylnitrosamine co-treated with the compound] results in increased expression of PRSS23 mRNA (PMID 25374375)
- [Diethylnitrosamine co-treated with the compound] results in increased methylation of PRSS23 promoter (PMID 25374375)
- 3,4,5,4'-tetramethoxystilbene affects the reaction [[Diethylnitrosamine co-treated with the compound] results in increased expression of PTEN mRNA] (PMID 27048571)
- [Diethylnitrosamine co-treated with the compound] results in increased expression of PTEN mRNA (PMID 27048571)
- [Carbon Tetrachloride co-treated with the compound co-treated with Methoxamine] results in increased expression of PTGS2 protein (PMID 12500202)
- the compound results in increased expression of and results in increased activity of PTGS2 protein (PMID 10426785)
- [Diethylnitrosamine co-treated with the compound] results in increased expression of RAF1 protein (PMID 7526561)
- [Diethylnitrosamine co-treated with the compound] results in decreased methylation of RPS24 promoter (PMID 25374375)
- [Diethylnitrosamine co-treated with the compound] results in increased expression of RPS24 mRNA (PMID 25374375)
- [Diethylnitrosamine co-treated with the compound] results in decreased methylation of RT1-CE5 promoter (PMID 25374375)
- [Diethylnitrosamine co-treated with the compound] results in increased expression of RT1-CE5 mRNA (PMID 25374375)
- the compound promotes the reaction [Dietary Fats results in decreased expression of SCD1 mRNA] (PMID 36657701)
- [the compound co-treated with Diethylnitrosamine] results in increased expression of SCGB2A2 protein (PMID 20935162)
- [Diethylnitrosamine co-treated with the compound] results in increased expression of SEC24B mRNA (PMID 25374375)
- [Diethylnitrosamine co-treated with the compound] results in increased methylation of SEC24B promoter (PMID 25374375)
- [the compound co-treated with Diethylnitrosamine] results in increased expression of SEPTIN9 protein (PMID 20935162)
- bisindolylmaleimide inhibits the reaction [the compound inhibits the reaction [SLC19A1 protein results in increased uptake of Methotrexate]] (PMID 17482559)
- the compound inhibits the reaction [SLC19A1 protein results in increased uptake of Methotrexate] (PMID 17482559, 21737571)
- [the compound results in decreased expression of SLC19A1 protein] which results in decreased transport of Methotrexate (PMID 21737571)
- pirinixic acid promotes the reaction [the compound results in increased expression of SLCO1A1 mRNA] (PMID 19631232)
- pirinixic acid promotes the reaction [the compound results in increased expression of SLCO1A4 mRNA] (PMID 19631232)
- [3,4,5,4'-tetramethoxystilbene co-treated with Diethylnitrosamine co-treated with the compound] affects the expression of SOCS2 mRNA (PMID 27048571)
- [Diethylnitrosamine co-treated with the compound] results in decreased expression of SOD1 protein (PMID 20935162)
- the compound inhibits the reaction [Dietary Fats results in increased expression of SOD1 mRNA] (PMID 36657701)
- 3,4,5,4'-tetramethoxystilbene affects the reaction [[Diethylnitrosamine co-treated with the compound] results in increased expression of SOD2 mRNA] (PMID 27048571)
- [Diethylnitrosamine co-treated with the compound] results in increased expression of SOD2 mRNA (PMID 27048571)
- [Diethylnitrosamine co-treated with the compound] results in increased expression of SQSTM1 protein (PMID 36657701)
- [Diethylnitrosamine co-treated with the compound] results in increased expression of SSR3 mRNA (PMID 25374375)
- [Diethylnitrosamine co-treated with the compound] results in increased methylation of SSR3 promoter (PMID 25374375)
- 3,4,5,4'-tetramethoxystilbene affects the reaction [[Diethylnitrosamine co-treated with the compound] results in increased expression of STAT1 mRNA] (PMID 27048571)
- [Diethylnitrosamine co-treated with the compound] results in increased expression of STAT1 mRNA (PMID 27048571)
- [Carbon Tetrachloride co-treated with the compound co-treated with Methoxamine] results in increased expression of TBXAS1 protein (PMID 12500202)
- [Diethylnitrosamine co-treated with the compound] results in increased expression of TGFB1 protein (PMID 28414157)
- myrrh resin analog inhibits the reaction [[Diethylnitrosamine co-treated with the compound] results in increased expression of TGFB1 protein] (PMID 28414157)
- Plant Extracts inhibits the reaction [[Diethylnitrosamine co-treated with the compound] results in increased expression of TGFB1 protein] (PMID 28414157)
- TGFB1 protein promotes the reaction [the compound results in increased abundance of Peroxides] (PMID 9806150)
- [Diethylnitrosamine co-treated with the compound] results in decreased expression of TGFBR1 mRNA (PMID 8001232)
- [Diethylnitrosamine co-treated with the compound] results in decreased expression of TGFBR1 protein (PMID 8001232)
- [the compound co-treated with Diethylnitrosamine] results in decreased expression of TGFBR1 mRNA (PMID 8565130)

Compound: Phenobarbital (MeSH D010634)
